Curated chemical-gene interactions, Comparative Toxicogenomics Database
Organism: Salmo salar

Effects on cell and tissue processes:
- [Dichlorodiphenyl Dichloroethylene affects regulation of nucleotide metabolic process] which results in increased abundance of the compound, in Hepatocytes, Cells, Cultured (PMID 29148584)

Compound: Adenine (MeSH D000225)
